KIT
Organism: Homo sapiens
Identifier: P10721
Protein name: Mast/stem cell growth factor receptor Kit

Regulation collected from pathway and interaction resources:
- KIT (Mast/stem cell growth factor receptor Kit) activates KIT [CancerCellMap, HINT, HPRD, Kinexus, NetPath, PhosphoSite, SIGNOR, SPIKE, dbPTM, iPTMnet, phosphoELM; PMID 10377264, 7509796, 12824176, 1379243, 17662946, 19164557, 25544564, 30204441, 32412754, 34236401, 36943885, 38167404, 9799234, 7539802, 10022833, 10358045, 10679268, 11018522, 11071635, 11809791, 11825908, 12444928, 12878163, 14707129, 15007095, 15308671, 15315962, 17038523, 17554063, 17904548, 19892014, 7520444, 7526158, 7545788, 8611693, 9038210, 9092574, 9341198, 9355737, 15654360, 16780420, 20147452, 21887372, 23803604, 24284075, 9528781, 16470226, 18083107, 19265199, 21030588]
- PRKCA (Protein kinase C alpha type) inhibits KIT [ACSN, CancerCellMap, HPRD, HPRD-phos, Kinexus, PhosphoNetworks, PhosphoPoint, PhosphoSite, Reactome, SIGNOR, SPIKE, iPTMnet, phosphoELM; PMID 11313945, 11447289, 11940581, 12040186, 12845332, 14585353, 15567848, 16488589, 17496910, 19568798, 19615955, 21386996, 6321473, 8321321, 7539802, 7693453]
- PRKCB (Protein kinase C beta type) inhibits KIT [ACSN, CancerCellMap, HPRD, NetworKIN, PhosphoPoint, SPIKE; PMID 11313945, 11447289, 11940581, 12040186, 12845332, 14585353, 15567848, 16488589, 17496910, 19568798, 19615955, 21386996, 6321473, 8321321, 7693453, 17570479]
- PRKCE (Protein kinase C epsilon type) inhibits KIT [ACSN, Wang; PMID 11313945, 11447289, 11940581, 12040186, 12845332, 14585353, 15567848, 16488589, 17496910, 19568798, 19615955, 21386996, 6321473, 8321321]
- PRKCZ (Protein kinase C zeta type) inhibits KIT [ACSN, Wang; PMID 11313945, 11447289, 11940581, 12040186, 12845332, 14585353, 15567848, 16488589, 17496910, 19568798, 19615955, 21386996, 6321473, 8321321]
- KITLG (Kit ligand) activates KIT [BioGRID, CancerCellMap, CellCall, CellChatDB, CellPhoneDB, CellTalkDB, Cui2007, EMBRACE, Fantom5, Guide2Pharma, HINT, HPMR, HPRD, ICELLNET, KEGG, KEGG-MEDICUS, Kirouac2010, Lit-BM-17, NetPath, REACH, Ramilowski2015, SIGNOR, SPIKE, STRING, Sparser, Wang, connectomeDB2020, iTALK, scConnect; PMID 1375232, 1698556, 7680037, 12036870, 7536489, 1379243, 17662946, 36943885, 25717186, 26358753, 17259966]
- CBL (E3 ubiquitin-protein ligase CBL) inhibits KIT [ACSN, BioGRID, CancerCellMap, HPRD, NetPath, SIGNOR, SPIKE, Wang; PMID 10514377, 17635922, 15315962, 25737303, 8950973, 17904548, 9092574]
- PTPN6 (Tyrosine-protein phosphatase non-receptor type 6) inhibits (majority of sources) or activates KIT [BEL-Large-Corpus, Cui2007, DEPOD, HINT, HPRD, LMPID, NCI-PID, NetPath, SIGNOR, SPIKE, Wang; PMID 7684496, 12614164, 9528781, 23416972, 15526160]
- CBLB (E3 ubiquitin-protein ligase CBL-B) inhibits KIT [ACSN, Cui2007, HPRD, NetPath, SIGNOR, SPIKE, Wang; PMID 10514377, 17635922, 15315962, 12177062]
- LYN (Tyrosine-protein kinase Lyn) activates KIT [CancerCellMap, HINT, HPRD, InnateDB, Lit-BM-17, NetPath, NetworKIN, SPIKE, Wang; PMID 11825908, 9341198, 17570479, 24728074]
- MATK (Megakaryocyte-associated tyrosine-protein kinase) activates KIT [BioGRID, CancerCellMap, Cui2007, HINT, HPRD, NetPath, SPIKE, SignaLink3, Wang; PMID 9038210, 7536744, 10022833, 23331499]
- PTPN11 (Tyrosine-protein phosphatase non-receptor type 11) inhibits KIT [BioGRID, Cui2007, HINT, HPRD, LMPID, Lit-BM-17, NCI-PID, NetPath, SPIKE, Wang; PMID 7523381, 9528781, 23416972, 24728074]
- STAT1 (Signal transducer and activator of transcription 1-alpha/beta) activates KIT [CancerCellMap, Cui2007, HINT, HPRD, InnateDB, LMPID, Lit-BM-17, NetPath, SPIKE, Wang; PMID 10358045, 9355737, 23416972, 25241761]
- FYN (Tyrosine-protein kinase Fyn) activates KIT [CancerCellMap, HPRD, NetPath, PhosphoPoint, SPIKE, Wang, phosphoELM; PMID 9799234, 12374739, 9038210]
- JAK2 (Tyrosine-protein kinase JAK2) acts on KIT [CancerCellMap, HPRD, NetPath, PhosphoPoint, SPIKE, Wang; PMID 7527392, 8611693, 9355737]
- LCK (Tyrosine-protein kinase Lck) activates KIT [BioGRID, HPRD, Lit-BM-17, NetworKIN, SPIKE, Wang; PMID 9788619, 17570479, 24728074]
- SOCS6 (Suppressor of cytokine signaling 6) inhibits KIT [Cui2007, HINT, HPRD, Lit-BM-17, NetPath, SIGNOR, SPIKE, Wang; PMID 21030588, 14707129, 24728074]
- SRC (Proto-oncogene tyrosine-protein kinase Src) activates KIT [CancerCellMap, Cui2007, HINT, HPRD, Kinexus, Li2012, NetPath, PhosphoPoint, PhosphoSite, SIGNOR, SPIKE, Wang, iPTMnet, phosphoELM; PMID 10523831, 12878163, 7520444]
- CBLC (E3 ubiquitin-protein ligase CBL-C) inhibits KIT [ACSN, Wang; PMID 10514377, 17635922]
- ABL1 (Tyrosine-protein kinase ABL1) acts on KIT [HPRD, PhosphoPoint; PMID 12374739]
- BTK (Tyrosine-protein kinase BTK) acts on KIT [HPRD, NetPath, PhosphoPoint, SPIKE, Wang; PMID 15007095]
- CD63 (CD63 antigen) acts on KIT [Cellinker; PMID 12036870]
- CD81 (CD81 antigen) acts on KIT [Cellinker, HPRD; PMID 12036870]
- CD9 (CD9 antigen) acts on KIT [Cellinker, HPRD; PMID 12036870]
- CHEK2 (Serine/threonine-protein kinase Chk2) activates KIT [SIGNOR; PMID 22558186]
- CSK (Tyrosine-protein kinase CSK) activates KIT [SignaLink3; PMID 23707526]
- HCK (Tyrosine-protein kinase HCK) activates KIT [CancerCellMap, Cui2007, HPRD, NetPath, PhosphoPoint, SPIKE, Wang; PMID 11071635]
- MYB (Transcriptional activator Myb) activates KIT [SPIKE, Wang; PMID 11259163]
- PTPRG (Receptor-type tyrosine-protein phosphatase gamma) inhibits KIT [SIGNOR; PMID 25624455]
- SLA (Src-like-adapter) inhibits KIT [SIGNOR; PMID 24284075]
- STAP1 (Signal-transducing adaptor protein 1) activates KIT [Cui2007, HPRD, NetPath, SIGNOR, SPIKE, Wang; PMID 10679268]
- TLX1 (T-cell leukemia homeobox protein 1) acts on KIT [SPIKE; PMID 15944191]
- YES1 (Tyrosine-protein kinase Yes) activates KIT [CancerCellMap, Cui2007, HINT, HPRD, NetPath, SPIKE, Wang; PMID 11071635]
- ZBTB16 (Zinc finger and BTB domain-containing protein 16) acts on KIT [SPIKE; PMID 17664282]
- Signalling regulators without a cited paper, each activates KIT: BAG4, PTCH2, SH3GL2, SUFU [Cui2007, Wang]; BLK, CREBBP, ETS2, FGR, FRK, SRMS [Wang]; ITCH [Cui2007]
- Signalling regulators without a cited paper, each acts on KIT: CLEC11A [DLRP, EMBRACE, iTALK]
- Signalling regulators without a cited paper, each inhibits KIT: MDM2, NEDD4, NEDD4L, RNF41, SMURF1, SMURF2, TRAF6, WWP1 [Wang]
- MITF (Microphthalmia-associated transcription factor) induces transcription of KIT [ExTRI, GEREDB, PAZAR, ReMap, TFactS, TRRUST, DoRothEA confidence A; PMID 11076759, 11174389, 19067971, 19937254, 1999537]
- GATA1 (Erythroid transcription factor) represses transcription of KIT [ExTRI, GEREDB, NTNU.Curated, SIGNOR; PMID 16024808, 20405120, 27858941, 9345037]
- GATA2 (Endothelial transcription factor GATA-2) induces transcription of KIT [ExTRI, NTNU.Curated, Pavlidis2021; PMID 18243117, 20833840, 26660446]
- SP1 (Transcription factor Sp1) induces transcription of KIT [DoRothEA-A, ExTRI, HTRI, HTRIdb, Pavlidis2021, RegNetwork, TRED, TRRUST, DoRothEA confidence A; PMID 20833840, 24008320, 9834219]
- TFAP2A (Transcription factor AP-2-alpha) induces transcription of KIT [ExTRI, RegNetwork, TRED, TRRUST, DoRothEA confidence A; PMID 11310795, 20805990, 9687504]
- RUNX1 (Runt-related transcription factor 1) induces transcription of KIT [ExTRI, PAZAR, SIGNOR, DoRothEA confidence D; PMID 21076613, 30500954]
- RBMX (RNA-binding motif protein, X chromosome) represses transcription of KIT [TRRUST; PMID 16707624]
- SALL4 (Sal-like protein 4) induces transcription of KIT [ExTRI, NTNU.Curated; PMID 22385656]
- SOHLH1 (Spermatogenesis- and oogenesis-specific basic helix-loop-helix-containing protein 1) induces transcription of KIT [ExTRI, SIGNOR; PMID 22328502]
- SOHLH2 (Spermatogenesis- and oogenesis-specific basic helix-loop-helix-containing protein 2) induces transcription of KIT [ExTRI, GOA, SIGNOR; PMID 22328502]
- SOX2 (Transcription factor SOX-2) induces transcription of KIT [ExTRI, HOCOMOCO, NTNU.Curated, PAZAR, DoRothEA confidence C; PMID 23553930]
- hsa-miR-221 targets the mRNA of KIT [miR2Disease, miRDeathDB, miRTarBase, miRecords, ncRDeathDB; PMID 18246122, 16365291, 18417445, 18983236, 19088079, 19126397, 32943991, 16330772]
- hsa-miR-222-3p targets the mRNA of KIT [miR2Disease, miRDeathDB, miRTarBase, miRecords, ncRDeathDB; PMID 18246122, 16365291, 18417445, 18983236, 23969726, 33564933, 16330772]
- hsa-miR-34a targets the mRNA of KIT [miRTarBase; PMID 24009080, 27056900]
- hsa-miR-146b-5p targets the mRNA of KIT [miRTarBase; PMID 16365291]
- hsa-miR-199b-5p targets the mRNA of KIT [miRTarBase; PMID 24608802]
- hsa-miR-19a targets the mRNA of KIT [miRTarBase; PMID 21880628]
- hsa-miR-20;hsa-miR-20a targets the mRNA of KIT [miRTarBase; PMID 21880628]
- hsa-miR-218 targets the mRNA of KIT [ncRDeathDB; PMID 24375253]
- hsa-miR-218-1-3p targets the mRNA of KIT [ncRDeathDB; PMID 24375253]
- hsa-miR-218-2-3p targets the mRNA of KIT [ncRDeathDB; PMID 24375253]
- hsa-miR-221* targets the mRNA of KIT [miRDeathDB, ncRDeathDB; PMID 18246122]
- hsa-miR-222-5p targets the mRNA of KIT [miRDeathDB, ncRDeathDB; PMID 18246122]
- 11409972 inhibits KIT [SIGNOR; PMID 22037378]
- Small molecules without a cited paper, each acts on KIT: 10113978, 10288191, 11167602, 11626560, 11707110, 118023034, 216239, 24826799, 25102847, 25141092, 3062316, 3902, 49803313, 49846579, 5291, 53235510, 5329102, 6253, 644241, 6450551, 71584930, 9823820, 9829523 [CancerDrugsDB]
- Phosphorylation at Tyr547 by KIT [HPRD, PhosphoSite]
- Phosphorylation at Tyr553 by KIT [HPRD, PhosphoSite]
- Phosphorylation at Tyr568 by KIT [HPRD, KEA, PhosphoSite, SIGNOR, phosphoELM; PMID 9799234, 12824176]
- Phosphorylation at Tyr570 by KIT [HPRD, KEA, PhosphoSite, SIGNOR, phosphoELM; PMID 9799234, 12824176]
- Dephosphorylation at Tyr703 by PTPRG [SIGNOR; PMID 25624455]
- Phosphorylation at Tyr703 by KIT [BEL-Large-Corpus, HPRD, KEA, PhosphoSite, RLIMS-P, SIGNOR, phosphoELM; PMID 10377264]; PTPRG [SIGNOR; PMID 25624455]
- Phosphorylation at Tyr721 by KIT [HPRD, PhosphoSite, RLIMS-P, Sparser, phosphoELM; PMID 16740725, 23887971]
- Dephosphorylation at Tyr730 by PTPRG [SIGNOR; PMID 25624455]
- Phosphorylation at Tyr730 by PTPRG [SIGNOR; PMID 25624455]
- Phosphorylation at Ser741 by PRKCA [HPRD, KEA, PhosphoNetworks, PhosphoSite, Reactome, SIGNOR, phosphoELM; PMID 7539802]
- Phosphorylation at Ser746 by PRKCA [HPRD, KEA, PhosphoSite, Reactome, SIGNOR, phosphoELM; PMID 7539802]
- Phosphorylation at Ser821 by KIT [KEA; PMID 7539802]; PRKCA [HPRD, KEA, PhosphoSite, SIGNOR, phosphoELM; PMID 7539802]
- Phosphorylation at Tyr823 by KIT [PhosphoSite, SIGNOR, phosphoELM; PMID 12824176]
- Phosphorylation at Tyr900 by SRC [HPRD, KEA, Li2012, PhosphoSite, SIGNOR, phosphoELM; PMID 12878163]
- Phosphorylation at Tyr936 by KIT [BEL-Large-Corpus, HPRD, KEA, PhosphoSite, RLIMS-P, SIGNOR, phosphoELM; PMID 10377264, 12444928]
- Phosphorylation at Ser959 by KIT [KEA; PMID 7539802]; PRKCA [HPRD, KEA, PhosphoSite, SIGNOR, phosphoELM; PMID 7539802]
- Binding partners, no direction known: BCR [BioGRID, Lit-BM-17; PMID 8757502, 25241761]; CD151 [Cui2007, Wang]; CITED1 [Cui2007, Wang]; ELK3 [Cui2007, Wang]; GAB2 [SPIKE, Wang; PMID 16873377]; PIAS2 [Cui2007, Wang]; PLSCR1 [Cui2007, Wang]; PTPN5 [Cui2007, Wang]; SH3KBP1 [CancerCellMap, Cui2007, NetPath, Wang; PMID 12177062]; SHC1 [NetPath, Wang; PMID 11825908]; TCF7L2 [Cui2007, Wang]

Intercellular roles and location: adhesion, cell adhesion, cell surface, extracellular, intracellular, ligand, ligand regulator, plasma membrane, plasma membrane transmembrane, receptor, transmembrane, transmembrane predicted
SIGNOR pathways: Acute Myeloid Leukemia; Malignant Melanoma
NetPath pathways: Epidermal growth factor receptor (EGFR); Gastrin; Kit Receptor
SignaLink pathways: JAK/STAT; Receptor tyrosine kinase